RFWD3
Type: protein
Organism: Homo sapiens
Identifier: Q6PCD5
Protein name: E3 ubiquitin-protein ligase RFWD3

Targets:
RFWD3 up-regulates the activity of MDM2 by binding. PMID 20173098
RFWD3 up-regulates the activity of RAD51 by ubiquitination. PMID 33842359
RFWD3 stabilizes TP53 by ubiquitination. PMID 20173098